MNXR162631: reaction in the MetaNetX namespace

Reaction: Cobalt-sirohydrochlorin (MNXM1092650) = 6 H(+) (MNXM1) + sirohydrochlorin (MNXM740871) + Co(2+) (MNXM90960)
Mass and charge balanced.
Compounds:
- Cobalt-sirohydrochlorin (MNXM1092650; biggM:cbshclin), C42H44CoN4O16, charge 0, SMILES CC1(CC(=O)O)C2=CC3=C(CC(=O)O)C(CCC(=O)O)=C4C=C5C(CCC(=O)O)=C(CC(=O)O)C6=[N+]5[Co-2]5(N7C(=C6)[C@@H](CCC(=O)O)[C@](C)(CC(=O)O)C7=CC(=[N+]25)C1CCC(=O)O)N43
- H(+) (MNXM1; mnx:PROTON), H, charge 1, SMILES [H+]
- sirohydrochlorin (MNXM740871; chebi:58351), C42H38N4O16, charge -8, SMILES C[C@@]1(CC(=O)[O-])/C2=C/C3=C(CC(=O)[O-])C(CCC(=O)[O-])=C(/C=C4\N=C(/C=C5\N/C(=C\C(=N2)[C@H]1CCC(=O)[O-])[C@@](C)(CC(=O)[O-])[C@@H]5CCC(=O)[O-])C(CC(=O)[O-])=C4CCC(=O)[O-])N3
- Co(2+) (MNXM90960; chebi:48828), Co, charge 2, SMILES [Co+2]

The same reaction in each source database:
- BiGG SCL: Cobalt-sirohydrochlorin = Co2+ + 5 H+ + Sirohydrochlorin
